Organism: Neisseria meningitidis serogroup C (strain 053442)

Sub-pathway: protein N(6)-(lipoyl)lysine from octanoyl-[acyl-carrier-protein]
Step 1 of 2: Octanoyltransferase, gene lipB (NMCC_1096), UniProt A9LZ96, EC 2.3.1.181
  octanoyl-[ACP] + L-lysyl-[protein] = N(6)-octanoyl-L-lysyl-[protein] + holo-[ACP] + H(+) [RHEA:17665]
  Location: Cytoplasm
  Evidence for the pathway: by sequence model
Step 2 of 2: Lipoyl synthase, gene lipA (NMCC_1095), UniProt A9LZ95, EC 2.8.1.8
  [[Fe-S] cluster scaffold protein carrying a second [4Fe-4S](2+) cluster] + N(6)-octanoyl-L-lysyl-[protein] + 2 oxidized [2Fe-2S]-[ferredoxin] + 2 S-adenosyl-L-methionine + 4 H(+) = [[Fe-S] cluster scaffold protein] + N(6)-[(R)-dihydrolipoyl]-L-lysyl-[protein] + 4 Fe(3+) + 2 hydrogen sulfide + 2 5'-deoxyadenosine + 2 L-methionine + 2 reduced [2Fe-2S]-[ferredoxin] [RHEA:16585]
  Cofactors: [4Fe-4S] cluster
  Location: Cytoplasm
  Function: Catalyzes the radical-mediated insertion of two sulfur atoms into the C-6 and C-8 positions of the octanoyl moiety bound to the lipoyl domains of lipoate-dependent enzymes, thereby converting the octanoylated domains into lipoylated derivatives.
  Evidence for the pathway: by sequence model

Pathway: protein lipoylation via endogenous pathway (protein modification) in Neisseria meningitidis serogroup C (strain 053442).
